Dystonia, Secondary
Organism: Homo sapiens
Source: DisGeNet, disease

Members (7):
- ALDH5A1, GLRA1, GNAL, KMT2B, PRKRA, THAP1, TOR1A